Pathway: lipoteichoic acid biosynthesis
Organism: Streptococcus pneumoniae serotype 4 (strain ATCC BAA-334 / TIGR4)

Class: Cell wall biogenesis

Member: D-alanine--D-alanyl carrier protein ligase, gene dltA (SP_2176), UniProt P0A398, EC 6.2.1.54
  holo-[D-alanyl-carrier protein] + D-alanine + ATP = D-alanyl-[D-alanyl-carrier protein] + AMP + diphosphate [RHEA:55132]
  Location: Cytoplasm
  Function: Catalyzes the first step in the D-alanylation of lipoteichoic acid (LTA), the activation of D-alanine and its transfer onto the D-alanyl carrier protein (Dcp) DltC. In an ATP-dependent two-step reaction, forms a high energy D-alanyl-AMP intermediate, followed by transfer of the D-alanyl residue as a thiol ester to the phosphopantheinyl prosthetic group of the Dcp. D-alanylation of LTA plays an important role in modulating the properties of the cell wall in Gram-positive bacteria, influencing the net charge of the cell wall.
  Evidence for the pathway: by sequence model
Member: D-alanyl carrier protein, gene dltC (SP_2174), UniProt P63957
  Location: Cytoplasm
  Function: Carrier protein involved in the D-alanylation of lipoteichoic acid (LTA). The loading of thioester-linked D-alanine onto DltC is catalyzed by D-alanine--D-alanyl carrier protein ligase DltA. The DltC-carried D-alanyl group is further transferred to cell membrane phosphatidylglycerol (PG) by forming an ester bond, probably catalyzed by DltD. D-alanylation of LTA plays an important role in modulating the properties of the cell wall in Gram-positive bacteria, influencing the net charge of the cell wall.
  Evidence for the pathway: by sequence model
